6-methylchrysene
Homo sapiens, Comparative Toxicogenomics Database, MeSH C047249

6-methylchrysene results in increased expression of mRNA:
- CYP1A1, CYP1A2, CYP1B1 (PMID 31087746)

6-methylchrysene results in increased expression of protein:
- CYP1A1, CYP1B1 (PMID 31087746)
